small nucleolar RNA SNORD20
KEGG ortholog K27207
Symbol: SNORD20, U20

## Genes in model organisms
Homo sapiens (human): SNORD20
Mus musculus (house mouse): Mir3535
Rattus norvegicus (rat): Snord20
